Candidate Homo sapiens genes, from OCR of the figure and alias matching: INPP5E

Caption: Proposed biosynthetic pathway of oleuropein and oleacein in Oleaceae. Characterized enzymes of the pathway as referred in the literature (; ; ; ; ; ). IPP, isopentenyl diphosphate; DMAPP, Dimethylallyl diphosphate; Glu, glucose; OeGES1, geraniol synthase; OeISY, iridoid synthase; OeOMES, oleoside methyl ester synthase; OeSXS, secoxyloganin synthase; OeGLU, oleuropein β-glucosidase; OeEAME1/2, elenolic acid methylesterase 1 and 2.
Paper: Silencing of Oleuropein β-Glucosidase Abolishes the Biosynthetic Capacity of Secoiridoids in Olives. Konstantinos Koudounas, et al. Front Plant Sci. 2021;12:671487. PMC8446429, F1
Pathway figure: Silencing of Oleuropein Beta-Glucosidase Abolishes the Biosynthetic Capacity of Secoiridoids in Olives
